SYNJ1: pathway-derived functional interactions
Reactome functional interaction network. Organism: Homo sapiens.

- SYNJ1 acts on [activation, same complex, shared input] EGF, EGFR, TF.
- SYNJ1 is acted on by [activation] EFNB1, EFNB2, EFNB3, EPHB2, PPP1CA.
- SYNJ1 is functionally linked, without direction, to [same complex, same reaction, shared input] AMPH, SH3GL2, SH3KBP1.
- SYNJ1 is functionally linked, without direction, to [same complex, shared input] AAK1, ACTR2, ACTR3, ADRB2, AGFG1, AP2A1, AP2A2, AP2B1, AP2M1, AP2S1, APOB, AREG, ARPC1A, ARPC2, ARPC3, ARPC4, ARPC5, ARRB1, ARRB2, AVP, AVPR2, BIN1, BTC, CBL, CD3D, CD3G, CD4, CFTR, CHRM2, CLTA, CLTB, CLTC, CLTCL1, CTTN, DAB2, DNAJC6, DNM2, DVL2, EPGN, EPN1, EPN2, EPS15, EPS15L1, EREG, FNBP1, FNBP1L, FZD4, GAK, GAPVD1, GRB2, HBEGF, HGS, HIP1, HIP1R, HSPA8, IGF2R, IL7R, ITSN1, KIAA0319, LDLR, LDLRAP1, LRP2, M6PR, NECAP1, PACSIN2, PICALM, RAB5A, REPS1, REPS2, RPS27A, SCARB2, SGIP1, SLC18A3, SLC2A8, SNX9, STAM, STAM2, STON2, SYT1, SYT2, SYT9, TFRC, TGFA, TGOLN2, TRIP10, UBA52, UBB, UBC, VAMP2, VAMP3, VAMP4, VAMP7, VAMP8, WASL, WNT5A.
- SYNJ1 is functionally linked, without direction, to [same reaction] DNM1.